Regulog: GlcC - Alcaligenaceae
Species: Alcaligenaceae
Database: RegPrecise 3
Biological process: Glycolate utilization
Effector: Glycolate
Regulator family: GntR/Others
Regulator type: Transcription factor
Genomes: Bordetella bronchiseptica RB50 (2 genes); Bordetella petrii DSM 12804 (5 genes)
Most common sites: ACTGGTATGACCACG, ACTGGTATGACCAGT, ACTGGTCATACCAGT, CGTGGTCATACCAGT, GCTGGTAAGACCATG, ACTGGTATGACCAGA

Regulated gene orthologs, most conserved first:
- glcB (Malate synthase G (EC 2.3.3.9)): 2 of 2 genomes (BB0095, Bpet4866)
- glcC (Glycolate utilization operon transcriptional activator GlcC): 2 of 2 genomes (BB0096, Bpet4865)
- glcD1 (Glycolate dehydrogenase (EC 1.1.99.14), subunit GlcD): 1 of 2 genomes (Bpet2736)
- glcE (Glycolate dehydrogenase (EC 1.1.99.14), FAD-binding subunit GlcE): 1 of 2 genomes (Bpet2735)
- glcF (Glycolate dehydrogenase (EC 1.1.99.14), iron-sulfur subunit GlcF): 1 of 2 genomes (Bpet2734)
